Cplx Carb in Lactiplantibacillus plantarum
Subsystem of Goffin2010_L_plantarum_Metabolism (BioModels MODEL1011090000), a genome-scale metabolic model of Lactiplantibacillus plantarum. It holds 2 reactions and 1 gene.

- ATP + L Lysine + UDP N acetylmuramoyl L alanyl D glutamate → ADP + 2 H + Phosphate + UDP N acetylmuramoyl L alanyl D glutamyl L lysine in the cytosol. UDP N acetylmuramoyl L alanyl D glutamate lysine synthetase alpha glutamate (EC 6.3.2.7), encoded by lp_2380.
- H2O + Undecaprenyl diphosphate → H + Phosphate + Undecaprenyl phosphate in the cytosol. undecaprenyl diphosphatase (EC 3.6.1.27), no gene assigned.